Pathway figure: Diagram of the pathway linking ouabain with Na+ pump A2-subunits, NCX1, TRPC1, and TRPC6 expression, upregulation of [Ca2+]cyt and Ca2+signaling, and their likely effects on vascular tone and blood pressure
Paper: Upregulation of Na+ and Ca2+ transporters in arterial smooth muscle from ouabain-induced hypertensive rats. Maria V. Pulina, et al. Am J Physiol Heart Circ Physiol. 2010 Jan;298(1):H263-H274. PMC2806143, F9

Caption: Diagram of the pathway linking ouabain with Na+ pump α2-subunits, NCX1, TRPC1, and TRPC6 expression, upregulation of [Ca2+]cyt and Ca2+signaling, and their likely effects on vascular tone and blood pressure. Several known interactions, including those elucidated in this report, are indicated by solid arrows (outside the boxes). Links that have not been clarified and that require further investigation are indicated by dashed arrows. To focus on this proposed pathway, a variety of feedback regulatory mechanisms have been omitted. [Na+]cyt, cytosolic free Na+ concentration.
